DNA-with-3-prime-pp-5-prime-G-cap (cpd36462) in ModelSEED biochemistry

formula C15H19N5O16P3R2, charge -3; SMILES *OP(=O)([O-])OC[C@H]1O[C@@H](*)C[C@@H]1OP(=O)([O-])OP(=O)([O-])OC[C@H]1O[C@@H](n2cnc3c(=O)[nH]c(N)nc32)[C@H](O)[C@@H]1O

Synonyms: a DNA with a 3'-terminal pp5'G cap; a [DNA]-(3')-diphospho-(5')-guanosine

MetaCyc DNA-with-3-prime-pp-5-prime-G-cap

Formed in:
- 2 H+ + 3-Prime-Phosphate-Terminated-DNAs + RNA-Ligase-L-histidine-guanylate <=> Protein-Histidines + DNA-with-3-prime-pp-5-prime-G-cap (rxn41955)
Consumed in:
- H2O + DNA-with-3-prime-pp-5-prime-G-cap <=> 2 H+ + GMP + 3-Prime-Phosphate-Terminated-DNAs (rxn47169, EC 3.1.12.2)
- 5-Dephospho-DNA + DNA-with-3-prime-pp-5-prime-G-cap <=> H+ + GMP + DNA-N (rxn47520)